# CELLULOSE_BIOSYNTHESIS

Organism: Arabidopsis thaliana
Source: PlantGSEA

cellulose biosynthesis

Genes (52):
IRX3, CSLD4, GH9B13, CSLB02, CESA10, CESA4, ATCSLB05, GH9B11, CESA6, GH9B14, CEL3, GH9B9, CSLD1, CSLD5, GH9B15, GH9B5, CSLD3, CSLD2, GH9B7, CSLB06, CEV1, GH9B10, GH9B18, IRX1, GH9A1,
CESA1, GH9C3, GH9C1, GH9A3, GH9B6, CEL5, CSLG3, BGL2, GH9B1, CESA9, CSLG1, CEL2, CSLB03, KOR2, GH9B17, GH9B8, CSLG2, GH9B12, CSLD6, BG3, CESA5, CSLB01, GH9A4, CSLE1, GH9C2,
CESA2, CSLB04

Collection: other
